Caption: Simultaneous inhibition of the glycolysis and the glutathione and thioredoxin systems reduces cancer cells’ defenses against reactive oxygen species, and can be used as a strategy to sensitize cancer cells to therapies that increase oxidative stress, like radiation therapy. An example inhibitory combination drug strategy using 2-DG, BSO, and AUR is shown. Abbreviations: 2-DG, 2-deoxyglucose; BSO, buthionine sulfoximine; AUR, auranofin; PPP, pentose phosphate pathway; GSR, glutathione reductase; GPX, glutathione peroxidase; TrxR, thioredoxin reductase; PRDX, peroxiredoxin.
Paper: Manipulation of Glucose and Hydroperoxide Metabolism to Improve Radiation Response. John M. Floberg, et al. Semin Radiat Oncol. 2019 Jan;29(1):33-41. PMC6310057, F3
Pathway figure: Manipulation of Glucose and Hydroperoxide Metabolism to Improve Radiation Response
